# Epoxyeicosatrienoates

SwissLipids class SLM:000501325.
Parent class: Eicosanoid derivatives
ChEBI: CHEBI:131865
Lipid structures in the class: 9